Pathway figure: Abiotic factors trigger post-translational modifications (PTMs) in plants, influencing chromatin structure and gene expression
Paper: Adaptable Alchemy: Exploring the Flexibility of Specialized Metabolites to Environmental Perturbations Through Post-Translational Modifications (PTMs). Luca Cimmino, et al. Plants (Basel). 2025 Feb;14(3). PMC11821190, F1
Automatic matches of the figure's words to Homo sapiens gene names (unchecked): TMPRSS11D, SLC35A2, UGT1A, UGT1A1, UGT1A2P, UGT1A3, UGT1A4, UGT1A5, UGT1A6, UGT1A7, UGT1A8, UGT1A9, UGT1A10, UGT1A11P, UGT1A12P, UGT1A13P, UGT2A1, UGT2A2, UGT2A3, UGT2B4, UGT2B7, UGT2B10, UGT2B11, UGT2B15, UGT2B17, UGT2B24P, UGT2B25P, UGT2B26P, UGT2B27P, UGT2B28, UGT2B29P, UGT3A1, UGT3A2, UGT8, DESI1, SLC35G1, EED, EZH1, EZH2, SUZ12

Caption: Abiotic factors trigger post-translational modifications (PTMs) in plants, influencing chromatin structure and gene expression. An example of anthocyanin biosynthesis is presented: on the left, acetylation (Ac) opens chromatin, allowing transcriptional activation of the MBW complex and downstream enzymes (DFR, ANS, UGT), leading to anthocyanin production. On the right, methylation (Me) condenses chromatin, inhibiting transcription of the same biosynthetic pathway, preventing anthocyanin accumulation. This highlights how PTMs, such as acetylation and methylation, regulate chromatin dynamics in response to environmental stimuli. Created in BioRender: https://BioRender.com/k98j551 (accessed on 2 December 2024)
